KM_30514764_GPC1
GO-CAM causal activity model. Organism: Saccharomyces cerevisiae S288C.

Activities in causal order:
1. activity of GPC1 [PMID 30514764]
   is causally upstream of or within step 2 (phosphatidylcholine biosynthetic process) [PMID 30514764]

2. phosphatidylcholine biosynthetic process

3. activity of ALE1 [PMID 30514764]
   is causally upstream of or within step 4 (phosphatidylcholine biosynthetic process) [PMID 30514764]

4. phosphatidylcholine biosynthetic process

5. activity of GPC1 [PMID 30514764]
   is causally upstream of or within phosphatidylcholine acyl-chain remodeling [PMID 30514764]

Gene products: ALE1, GPC1